COG8 (component of oligomeric golgi complex 8)
Signalling relations curated in SPIKE. Organism: Homo sapiens.

Interacts with: NBPF10 (Y2H) [PMID 17145710]